Left side:
- (9Z)-tetradecenoyl-CoA [(9Z)-myristoleoyl-CoA(4−)]: CHEBI:65060; formula C35H56N7O17P3S, charge -4; SMILES CCCC/C=C\CCCCCCCC(=O)SCCNC(=O)CCNC(=O)[C@H](O)C(C)(C)COP(=O)([O-])OP(=O)([O-])OC[C@H]1O[C@@H](n2cnc3c(N)ncnc32)[C@H](O)[C@@H]1OP(=O)([O-])[O-]
- H2O [water]: CHEBI:15377; formula H2O, charge 0; SMILES O
Right side:
- (9Z)-tetradecenoate [myristoleate]: CHEBI:32370; formula C14H25O2, charge -1; SMILES CCCC/C=C\CCCCCCCC(=O)[O-]
- CoA [coenzyme A(4−)]: CHEBI:57287; formula C21H32N7O16P3S, charge -4; SMILES CC(C)(COP(=O)([O-])OP(=O)([O-])OC[C@H]1O[C@@H](n2cnc3c(N)ncnc32)[C@H](O)[C@@H]1OP(=O)([O-])[O-])[C@@H](O)C(=O)NCCC(=O)NCCS
- H(+) [hydron]: CHEBI:15378; formula H, charge 1; SMILES [H+]
Reaction SMILES (left to right): CCCC/C=C\CCCCCCCC(=O)SCCNC(=O)CCNC(=O)[C@H](O)C(C)(C)COP(=O)([O-])OP(=O)([O-])OC[C@H]1O[C@@H](N2C=NC3=C2N=CN=C3N)[C@H](O)[C@@H]1OP(=O)([O-])[O-].[H]O[H]>>CCCC/C=C\CCCCCCCC(=O)[O-].CC(C)(COP(=O)([O-])OP(=O)([O-])OC[C@H]1O[C@@H](N2C=NC3=C2N=CN=C3N)[C@H](O)[C@@H]1OP(=O)([O-])[O-])[C@@H](O)C(=O)NCCC(=O)NCCS.[H+]
Status: approved, chemically balanced.

Enzymes curated in Swiss-Prot (3 proteins, 3 organisms):
- Mus musculus (Mouse): Acot8, Acyl-coenzyme A thioesterase 8 (P58137; physiological direction left-to-right; experimental; PMID:11673457)
- Homo sapiens (Human): ACOT8, Acyl-coenzyme A thioesterase 8 (O14734; physiological direction left-to-right; by similarity)
- Rattus norvegicus (Rat): Acot8, Acyl-coenzyme A thioesterase 8 (Q8VHK0; physiological direction left-to-right; by similarity)

Literature: PMID:11673457

These participants make up RHEA:40135: (9Z)-tetradecenoyl-CoA + H2O = (9Z)-tetradecenoate + CoA + H(+)
Gene Ontology function: GO:0052816 long-chain fatty acyl-CoA hydrolase activity
Specific form of: a long-chain fatty acyl-CoA + H2O = a long-chain fatty acid + CoA + H(+) (RHEA:67680)
